Automatic matches of the figure's words to Homo sapiens gene names (unchecked): CDH5, CSK, SRC

Caption: In resting cells, Csk binds to VE-cadherin through constitutive phosphotyrosine Tyr-685-dependent interaction. c-Src is also associated with VE-cadherin. Such proximate localization of Csk and c-Src in cell adherens junction areas allows Csk to effectively phosphorylate c-Src Tyr-527 and inhibit c-Src activation. When VEGFR2 is activated by VEGF, the VEGF receptor tyrosine kinase phosphorylates VE-cadherin, which permits VE-cadherin to recruit SHP2. The VE-cadherin-bound SHP2 induces release of Csk from VE-cadherin through potentially dephosphorylating VE-cadherin on Csk binding site Tyr-685. Consequently, the c-Src Tyr-527 phosphorylation level decreases, and the c-Src Tyr-416 phosphorylation level increases. The VE-cadherin/SHP2/c-Src module mediates the VEGF-induced phosphatidylinositol 3′-OH-kinase-dependent Akt/eNOS pathway but negatively regulates PLCγ/protein kinase C-dependent ERK activation.
Paper: A Novel Role of Vascular Endothelial Cadherin in Modulating c-Src Activation and Downstream Signaling of Vascular Endothelial Growth Factor. Chang Hoon Ha, et al. J Biol Chem. ;283(11):7261-7270. PMC4228940, FIGURE 10
Pathway figure: Novel Role of Vascular Endothelial Cadherin in Modulating c-Src Activation and Downstream Signaling of Vascular Endothelial Growth Factor
